Organism: Homo sapiens
Modification: phosphorylation

Substrates and sites (the sources may list a subunit or partner of the modifying enzyme):
- APAF1: Ser268 [PhosphoSite, REACH, Sparser; PMID 29511177]; Ser357 [PhosphoSite]
- ARHGAP31: Ser1106 [PhosphoSite]; Ser1178 [PhosphoSite]
- BAD: Ser75 [HPRD, KEA, PhosphoNetworks, PhosphoSite, REACH, RLIMS-P, SIGNOR, Sparser, phosphoELM; PMID 10521512, 10837486, 10880354, 12897128, 9381178, 11983683, 15037618, 15226424, 15972258, 16403219, 10558990, 11152955, 18246127, 21531565, 22558198, 31756944]; Ser99 [HPRD, PhosphoNetworks, PhosphoSite, phosphoELM]; Ser118 [HPRD, KEA, PhosphoNetworks, PhosphoSite, REACH, SIGNOR, Sparser, phosphoELM; PMID 10837486, 10949026, 18669648, 18707149, 20166139, 10880354, 16403219, 22558198]; Ser153 [HPRD, KEA, SIGNOR; PMID 10837486, 10880354, 10949026]
- CARHSP1: Ser52 [HPRD, PhosphoSite, SIGNOR, phosphoELM; PMID 15910284]
- CCT2: Ser260 [HPRD, PhosphoSite, SIGNOR; PMID 21440620]
- CDC25A: Ser293 [HPRD, PhosphoSite, SIGNOR, phosphoELM; PMID 23708659]; Ser295 [PhosphoSite, SIGNOR; PMID 23708659]
- CDC25B: Ser353 [HPRD, PhosphoSite, SIGNOR, phosphoELM; PMID 23708659]; Thr355 [HPRD, PhosphoSite, SIGNOR, phosphoELM; PMID 23708659]
- CDC25C: Ser247 [PhosphoSite]
- CDC34: Thr162 [PhosphoSite, REACH, RLIMS-P, SIGNOR, Sparser; PMID 27786305]
- CDKN1B: Ser10 [PhosphoSite]; Thr198 [HPRD, PhosphoSite, REACH, RLIMS-P, Sparser, phosphoELM; PMID 19470470, 21062737, 21981278, 24097826, 27510838, 29410088]
- CEBPB: Thr235 [dbPTM; PMID 11684016, 19413330]; Thr266 [HPRD, KEA, PhosphoSite, RLIMS-P, phosphoELM; PMID 10635333, 16246908]
- CHEK1: Ser280 [PhosphoSite, RLIMS-P, Sparser; PMID 22357623, 26091525]
- CIC: Ser173 [HPRD, PhosphoSite, SIGNOR, phosphoELM; PMID 21087211]; Ser301 [PhosphoSite]
- CREB1: Ser133 [HPRD, KEA, PhosphoSite, phosphoELM; PMID 11018520, 11160957, 11175347, 11698596, 11909979, 11969286, 12235136, 12356771, 15733869, 7958915, 8688081, 8887554, 9528766, 9687510, 9829964]
- DAPK1: Ser289 [KEA, PhosphoNetworks, PhosphoSite, REACH, dbPTM, phosphoELM; PMID 16213824, 21785723]
- DEPTOR: Ser286 [PhosphoSite, REACH, SIGNOR; PMID 22017876, 22017877]; Ser287 [PhosphoSite, REACH, SIGNOR; PMID 22017876, 22017877]; Ser291 [PhosphoSite, REACH, SIGNOR; PMID 22017876, 22017877]
- EEF2K: Ser366 [HPRD, KEA, NCI-PID, PhosphoSite, REACH, Reactome, SIGNOR, Sparser, dbPTM; PMID 11171059, 11500364, 14709557, 15024086, 18583310, 21203441, 23102376]
- EIF4B: Ser422 [HPRD, PhosphoSite, REACH, SIGNOR, dbPTM, phosphoELM; PMID 15071500, 31756944, 16083285, 16763566, 17924679, 19413330]
- EPHA2: Ser897 [PhosphoSite, REACH, RLIMS-P, Sparser; PMID 26158630, 28957431, 32574556, 34803967]
- ESR1: Ser118 [HPRD, KEA, PhosphoSite, phosphoELM; PMID 12093745, 9528769, 10949034, 12118371, 15059947, 15461668, 15528270, 16076840, 7491495, 7838153]; Ser167 [HPRD, KEA, PhosphoSite, REACH, SIGNOR, Sparser, phosphoELM; PMID 11139588, 11432835, 11507039, 9528769, 7838153, 10411321, 21531565, 25336146, 30034315]
- ESR2: Ser165 [KEA, phosphoELM; PMID 9528769]
- ETV1: Ser191 [HPRD, KEA, PhosphoNetworks, PhosphoSite, SIGNOR, dbPTM, phosphoELM; PMID 11551945, 12213813, 12569367, 12917345]; Ser216 [HPRD, KEA, PhosphoNetworks, PhosphoSite, RLIMS-P, SIGNOR, dbPTM, phosphoELM; PMID 11551945, 12213813, 12569367, 12917345]; Ser334 [HPRD, KEA, PhosphoNetworks, PhosphoSite, phosphoELM; PMID 12213813, 12569367]
- FLNA: Ser2152 [HPRD, KEA, PhosphoSite, SIGNOR, phosphoELM; PMID 12198493, 15024089]
- FOS: Ser362 [HPRD, KEA, PhosphoSite, SIGNOR, phosphoELM; PMID 1545828, 18452278, 20068231, 8248197, 9920881]; Ser374 [SIGNOR; PMID 16055710]
- GMFB: Thr27 [HPRD, KEA, PhosphoSite, phosphoELM; PMID 9030586]
- GSK3B: Ser9 [HPRD, KEA, PhosphoSite, REACH, SIGNOR, Sparser, phosphoELM; PMID 11035810, 12054501, 12147701, 16039586, 16543730, 8524413, 11584304, 19346560, 22615844, 24931005, 29706866, 7980435]
- H3-3B: Ser11 [SIGNOR; PMID 10464286, 14625384, 15994958]
- IRS1: Ser1101 [HPRD, KEA, PhosphoSite, phosphoELM; PMID 15364919, 17081983, 17709744]
- ITGB4: Ser1364 [PhosphoSite, phosphoELM]
- L1CAM: Ser1152 [HPRD, KEA, PhosphoSite, Reactome, SIGNOR, phosphoELM; PMID 8663493]
- LCP1: Ser5 [PhosphoSite]
- MAGI1: Ser741 [PhosphoSite, SIGNOR; PMID 30944250]
- MAPK7: Ser496 [PhosphoSite]
- METTL1: Ser27 [HPRD, KEA, PhosphoSite, SIGNOR; PMID 15861136]
- MITF: Ser409 [PhosphoSite, REACH, RLIMS-P, SIGNOR, Sparser; PMID 10673502, 14726002, 20701798, 21749389, 21887372]; Ser510 [PhosphoSite]; Ser516 [dbPTM; PMID 10673502]
- MTOR: Thr2446 [HPRD, KEA, PhosphoSite, phosphoELM; PMID 15905173]; Ser2448 [HPRD, KEA, PhosphoSite, phosphoELM; PMID 10910062, 18691976, 19664994, 15905173]
- MXD1: Ser145 [PhosphoSite, SIGNOR; PMID 18451027]
- NDRG2: Ser332 [HPRD, PhosphoSite, phosphoELM]; Ser350 [HPRD, PhosphoSite, Sparser, phosphoELM; PMID 20438703]
- NFATC4: Ser739 [PhosphoSite, phosphoELM]
- NFKBIA: Ser32 [HPRD, KEA, PhosphoSite, REACH, RLIMS-P, SIGNOR, Sparser, phosphoELM; PMID 10723127, 8601309, 9214631, 9721103, 10398585, 12138192, 12403772, 16007147, 7796813, 8657102, 10411321, 10882136, 11152962]
- NFKBIB: Ser19 [HPRD, KEA, PhosphoSite, Sparser, phosphoELM; PMID 16822942, 8657102]; Ser23 [HPRD, KEA, PhosphoSite, Sparser, phosphoELM; PMID 16822942, 9278383]
- NHERF1: Thr156 [PhosphoSite, REACH, RLIMS-P, SIGNOR, Sparser; PMID 26862730]
- NR4A1: Ser351 [HPRD, KEA; PMID 11274386, 18669648, 16223362]; Ser364 [HPRD, PhosphoSite, phosphoELM]
- NR4A2: Ser284 [HPRD, KEA; PMID 16223362]; Ser347 [HPRD, KEA, PhosphoSite; PMID 16223362]
- NR4A3: Ser376 [HPRD, KEA, SIGNOR; PMID 16223362]; Ser387 [HPRD, KEA, PhosphoSite; PMID 16223362]
- OSTF1: Ser202 [PhosphoSite, SIGNOR, Sparser; PMID 27502487, 21501342]
- PDCD4: Ser76 [PhosphoSite]; Ser457 [PhosphoSite]
- PPP1R3A: Ser46 [HPRD, KEA, PhosphoNetworks, PhosphoSite, SIGNOR; PMID 10648825]; Ser48 [KEA, phosphoELM; PMID 10648825, 2152882]; Ser65 [KEA, PhosphoNetworks; PMID 10648825, 2558013]
- RANBP3: Ser57 [SIGNOR; PMID 18280241]; Ser126 [HPRD, PhosphoSite, SIGNOR, Sparser, phosphoELM; PMID 18280241, 21531565]
- RELA: Ser276 [PhosphoSite, REACH, Sparser; PMID 23862017]
- REPS1: Ser709 [PhosphoSite]
- RIOK2: Ser483 [PhosphoSite]
- RPS6: Ser235 [HPRD, PhosphoSite, REACH, SIGNOR, dbPTM, phosphoELM; PMID 17360704, 29892299, 16083285, 17081983, 17287340, 18669648, 18974095, 19369195, 21418524]; Ser236 [HPRD, PhosphoSite, REACH, SIGNOR, dbPTM, phosphoELM; PMID 17360704, 29892299, 16083285, 17081983, 17287340, 18187866, 18669648, 18974095, 21418524]; Ser240 [SIGNOR; PMID 21233202]; Ser244 [SIGNOR; PMID 21233202]
- [this protein]: Ser221 [KEA, SIGNOR; PMID 10480933, 7642538, 9430688, 20048145]; Thr225 [HPRD, KEA; PMID 17192257, 20068231]; Ser230 [HPRD, KEA, PhosphoSite, phosphoELM; PMID 10480933, 7642538, 9430688]; Thr234 [HPRD, KEA, PhosphoSite, phosphoELM; PMID 17192257, 20068231]; Ser380 [HPRD, KEA, Reactome, Sparser; PMID 10648825, 12618428, 18669648, 18691976, 19651622, 20068231, 9430688, 29802988]; Ser389 [HPRD, KEA, PhosphoSite, phosphoELM; PMID 10648825, 12618428, 18669648, 18691976, 19651622, 20068231, 9430688]; Thr577 [HPRD, KEA; PMID 17192257, 18669648]; Thr586 [HPRD, KEA, PhosphoSite, phosphoELM; PMID 17192257, 18669648]; Ser732 [KEA; PMID 12832467]
- RPTOR: Ser719 [HPRD, PhosphoSite, SIGNOR, Sparser, dbPTM, phosphoELM; PMID 18722121, 21981278, 18220336, 18669648]; Ser721 [PhosphoSite, SIGNOR, Sparser, dbPTM; PMID 18722121, 21981278, 19369195]; Ser722 [HPRD, PhosphoSite, SIGNOR, Sparser, dbPTM, phosphoELM; PMID 18439900, 18722121, 21981278, 18220336, 18669648, 19369195, 19413330]
- SENP2: Thr369 [PhosphoSite, SIGNOR; PMID 25689261]
- SLC9A1: Ser703 [HPRD, KEA, PhosphoSite, RLIMS-P, SIGNOR, Sparser, phosphoELM; PMID 10400637, 23431433, 27049728]
- SOS1: Ser1134 [PhosphoSite]; Ser1161 [PhosphoSite]
- SRF: Ser103 [HPRD, KEA, PhosphoSite, phosphoELM; PMID 10318869, 10753652, 8413226, 12171911]
- STK11: Ser428 [HPRD, KEA, PhosphoSite, SIGNOR, Sparser, phosphoELM; PMID 11297520, 11853558, 25846811, 27849007]
- TBC1D4: Ser318 [PhosphoSite]; Ser341 [PhosphoSite, RLIMS-P; PMID 17617058]; Thr568 [PhosphoSite]; Ser570 [PhosphoSite]; Ser588 [PhosphoSite]; Thr642 [PhosphoSite]; Ser666 [PhosphoSite]; Ser751 [PhosphoSite]
- TERF2IP: Ser205 [PhosphoSite]
- TSC2: Ser1754 [KEA; PMID 15342917]; Ser1755 [KEA; PMID 15342917]; Ser1798 [HPRD, KEA, NCI-PID, PhosphoSite, REACH, RLIMS-P, SIGNOR, Sparser, dbPTM, phosphoELM; PMID 15342917, 20068231, 15851026, 20045011, 22408430, 22980037, 26844273, 29351204, 29949919, 31756944, 35096832, 17081983, 19690332]
- UBR5: Thr637 [PhosphoSite]; Ser1227 [PhosphoSite]; Ser2483 [PhosphoSite]
- VASP: Thr278 [HPRD, PhosphoSite, REACH, RLIMS-P, SIGNOR, Sparser, phosphoELM; PMID 21423205, 24097826]
- WWC1: Thr929 [HPRD, PhosphoSite, REACH, SIGNOR, phosphoELM; PMID 24269383]; Ser947 [HPRD, PhosphoSite, SIGNOR, phosphoELM; PMID 24269383]
- YBX1: Ser102 [HPRD, PhosphoSite, REACH, RLIMS-P, SIGNOR, Sparser, phosphoELM; PMID 19036157, 21531565, 28415756, 33972681]

Enzyme: RPS6KA1
Protein name: Ribosomal protein S6 kinase alpha-1